Compound: Ethylnitronate
KEGG compound C18091

Properties
  Formula: C2H4NO2
  Exact mass: 74.0242
  Mol weight: 74.06

Reactions
  Ethylnitronate + Oxygen + Reduced FMN <=> Acetaldehyde + Nitrite + FMN + H2O (R00025, EC 1.13.12.16)

Cross-references
  PubChem: 96024308
  ChEBI: 55327
  J-GLOBAL: J1.335.807I
